Reaction: UDP (MNXM1102128) + Diclofenac beta-D-glucuronoside (MNXM167638) = UDP-alpha-D-glucuronate (MNXM1104890) + diclofenac (MNXM155315)
Not balanced or not checked.
Compounds:
- UDP (MNXM1102128; chebi:58223), C9H11N2O12P2, charge -3, SMILES O=C1C=CN([C@@H]2O[C@H](COP(=O)([O-])OP(=O)([O-])[O-])[C@@H](O)[C@H]2O)C(=O)N1
- Diclofenac beta-D-glucuronoside (MNXM167638; sabiorkM:24880)
- UDP-alpha-D-glucuronate (MNXM1104890; chebi:58052), C15H19N2O18P2, charge -3, SMILES O=C1C=CN([C@@H]2O[C@H](COP(=O)([O-])OP(=O)([O-])O[C@H]3O[C@H](C(=O)[O-])[C@@H](O)[C@H](O)[C@H]3O)[C@@H](O)[C@H]2O)C(=O)N1
- diclofenac (MNXM155315; chebi:47381), C14H11Cl2NO2, charge 0, SMILES O=C(O)CC1=CC=CC=C1NC1=C(Cl)C=CC=C1Cl

The same reaction in each source database:
- SABIO-RK: UDPglucuronate + Diclofenac = UDP + Diclofenac beta-D-glucuronoside

Names: glucuronosyltransferase
EC numbers: 2.4.1.17 (glucuronosyltransferase)
Source identifiers: SABIO-RK 9965
MetaNetX MNXR134150
